Reaction: N(alpha)-formyl-L-methionine = H2O
Not balanced or not checked.

The same reaction in each source database:
- ModelSEED: H2O = N-Formyl-L-methionine

Names: N-formylmethionyl-peptidase; (fMet)-releasing enzyme; 3.4.19.7-RXN.c; formylmethionine aminopeptidase
EC numbers: 3.4.19.7 (N-formylmethionyl-peptidase)
Source identifiers: ModelSEED rxn18076
MetaNetX MNXR174432
